Uroporphyrinogen decarboxylase (HEM12, YDR047W, UniProt P32347); also called UPD, URO-D

Organism: Saccharomyces cerevisiae S288C
EC: 4.1.1.37
Location: Nucleus. Cytoplasm
General function: Involved in uroporphyrinogen decarboxylase activity
Specific function: Catalyzes the decarboxylation of four acetate groups of uroporphyrinogen-III to yield coproporphyrinogen-III

Reactions
Uroporphyrinogen III + hydron => Coproporphyrinogen III + Carbon dioxide

Pathways
Porphyrin and chlorophyll metabolism (ec00860)

Metabolites
Coproporphyrinogen III; Uroporphyrinogen III; hydron; Carbon dioxide

Gene Ontology
Function: uroporphyrinogen decarboxylase activity; catalytic activity; lyase activity; carbon-carbon lyase activity; carboxy-lyase activity
Process: metabolic process; nitrogen compound metabolic process; tetrapyrrole metabolic process; porphyrin metabolic process; porphyrin biosynthetic process

References
PMID 1576986, PMID 8346678, PMID 9169867, PMID 1471989, PMID 14562095, PMID 14562106